Carboxylic Acids
Homo sapiens, Comparative Toxicogenomics Database, MeSH D002264

Carboxylic Acids results in decreased activity of protein:
- TOP2A (PMID 20884089)

Interactions in context:
- Carboxylic Acids analog binds to and results in increased activity of HCAR3 protein (PMID 19524438)
- Carboxylic Acids binds to and results in increased activity of HCAR3 protein (PMID 16480258)
- SLC5A8 protein results in increased transport of [Carboxylic Acids co-treated with Sodium] (PMID 15090606)
